Pathway: D-alanine degradation
Organism: Vibrio cholerae serotype O1 (strain ATCC 39541 / Classical Ogawa 395 / O395)

Class: Amino-acid degradation

Sub-pathway: NH(3) and pyruvate from D-alanine
Step 1 of 1: D-amino acid dehydrogenase, gene dadA (VC0395_A0313), UniProt A5F3D0, EC 1.4.99.-
  a D-alpha-amino acid + A + H2O = a 2-oxocarboxylate + AH2 + NH4(+) [RHEA:18125]
  Cofactors: FAD
  Function: Oxidative deamination of D-amino acids.
